SNR87 (SGD:S000114301)
Organism: Saccharomyces cerevisiae S288C
Type: Gene Ontology causal activity model

Annotated activities:
- SNR87 acts in rRNA methylation [mutant phenotype: PMID 16484372]
- SNR87 has rRNA 2'-O-ribose methylation guide activity [mutant phenotype: PMID 16484372]
Other statements:
- SNR87 (located in nucleolus) [curator inference: PMID 16484372]
- SNR87 (part of box C/D methylation guide snoRNP complex) [curator inference: PMID 16484372]